EC 1.3.3.4: protoporphyrinogen oxidase (BRENDA) (part 10 of 11)

Protein in Hordeum vulgare: studied in [Jacobs 1987, Jacobs 1989]
Natural substrates and products in Hordeum vulgare: protoporphyrinogen-IX + 3 O2 -> protoporphyrin-IX + 3 H2O2 (penultimate step of heme and chlorophyll biosynthesis) [Jacobs 1987, Jacobs 1989]
Substrates and products in Hordeum vulgare: coproporphyrinogen-I + 3 O2 -> coproporphyrin-I + 3 H2O2 (oxidized at less than 11% of the rate of protoporphyrinogen-IX) [Jacobs 1987]; mesoporphyrinogen-IX + 3 O2 -> mesoporphyrin-IX + 3 H2O2 (oxidized at the same rate as protoporphyrinogen-IX) [Jacobs 1987]; protoporphyrinogen-IX + 3 O2 -> protoporphyrin-IX + 3 H2O2 [Jacobs 1987, Jacobs 1989]; uroporphyrinogen-I + 3 O2 -> uroporphyrin-I + 3 H2O2 (oxidized at less than 11% of the rate of protoporphyrinogen-IX) [Jacobs 1987]
Cofactors in Hordeum vulgare: FAD (no flavins detected) [Jacobs 1989]
Metals and ions in Hordeum vulgare: Iron (cofactor) [Jacobs 1989]
Activators (+) in Hordeum vulgare: oleic acid [Jacobs 1987]; iron-EDTA (in presence of glutathione) [Jacobs 1989]; Lipids [Jacobs 1989]
Inhibitors (-) in Hordeum vulgare: ascorbate [Jacobs 1989]; glutathione [Jacobs 1989]; NAD(P)H [Jacobs 1989]; o-phenanthroline (in presence of glutathione) [Jacobs 1989]
KM in Hordeum vulgare: 0.0005 mM for protoporphyrinogen-IX [Jacobs 1987]
Specific activity in Hordeum vulgare: 0.012 µmol/min/mg (purified enzyme from etioplasts) [Jacobs 1987]; 0.015 µmol/min/mg (purified enzyme from mitochondria) [Jacobs 1987]
Localisation in Hordeum vulgare: etioplast [Jacobs 1987]; mitochondrion [Jacobs 1987]; mitochondrion (membrane bound) [Jacobs 1989]
Molecular weight in Hordeum vulgare: 36000 Da (SDS-PAGE) [Jacobs 1987]; 210000 Da (gel filtration) [Jacobs 1987]
pH optimum in Hordeum vulgare: 6 [Jacobs 1987]
pH range in Hordeum vulgare: 2-8 (at pH 2 and pH 10 less than 10% of activity) [Jacobs 1987]
pH stability in Hordeum vulgare: unstable on acidification [Jacobs 1987]
Thermal stability in Hordeum vulgare: 55 °C (60 min at 55°C causes 80% loss of activity) [Jacobs 1987]
Stability in Hordeum vulgare: insensitive to trypsin digestion [Jacobs 1987]
Storage in Hordeum vulgare: -20°C, in presence of 20% glycerol, several months, minimal loss of activity [Jacobs 1987]

Protein in Rattus norvegicus: studied in [Poulson 1976, Deybach 1985, McColl 1986, Li 1987]
Natural substrates and products in Rattus norvegicus: protoporphyrinogen-IX + 3 O2 -> protoporphyrin-IX + 3 H2O2 (penultimate step of heme and chlorophyll biosynthesis) [Poulson 1976, Deybach 1985, McColl 1986, Li 1987]
Substrates and products in Rattus norvegicus: mesoporphyrinogen-IX + 3 O2 -> mesoporphyrin-IX + 3 H2O2 (10% of the rate of protoporphyrinogen-IX) [Poulson 1976]; protoporphyrinogen-IX + 3 O2 -> protoporphyrin-IX + 3 H2O2 [Poulson 1976, Deybach 1985, McColl 1986, Li 1987]
Metals and ions in Rattus norvegicus: no metal ions required [Poulson 1976]
Inhibitors (-) in Rattus norvegicus: iodoacetamide [Poulson 1976]; inhibited by high salt concentrations [Poulson 1976]; p-hydroxymercuribenzoate (more than 90% inhibition at 0.5 mM) [Poulson 1976]
KM in Rattus norvegicus: 0.011 mM for protoporphyrinogen-IX [Poulson 1976]
Specific activity in Rattus norvegicus: 0.0087 µmol/min/mg (partially purified enzyme) [Poulson 1976]; 0.0006 µmol/min/mg (mitochondrial fraction) [Li 1987]
Localisation in Rattus norvegicus: mitochondrion [Poulson 1976, Li 1987]; mitochondrion (lipid bilayer of inner membrane) [Deybach 1985]
Source tissue in Rattus norvegicus: liver [Poulson 1976, Deybach 1985, McColl 1986, Li 1987]
Molecular weight in Rattus norvegicus: 33000 Da (gel filtration) [Poulson 1976]
pH optimum in Rattus norvegicus: 8.6-8.8 [Poulson 1976]; 7.5-8.7 [Li 1987]
pH range in Rattus norvegicus: 7-10.5 [Poulson 1976]; 7-9.5 [Li 1987]
Thermal stability in Rattus norvegicus: 45 °C (inactivated above 45°C, half maximal activity after 100 min) [Poulson 1976]
Stability in Rattus norvegicus: stable on dialysis [Poulson 1976]; stable on freezing and thawing [Poulson 1976]; sensitive on proteolytic digestion in presence of detergents, sensitivity significantly reduced in intact membrane fragments [Deybach 1985]
Storage in Rattus norvegicus: -20°C, stable for several months [Poulson 1976]; 0-4°C, stable for 1 week [Poulson 1976]
Purification in Rattus norvegicus: partial [Poulson 1976]

Protein in Escherichia coli: studied in [Dailey 2011, Larue 2020]
Natural substrates and products in Escherichia coli: protoporphyrinogen IX + 3 O2 -> protoporphyrin IX + 3 H2O2 [Larue 2020]
Substrates and products in Escherichia coli: holo-YfeX effectively oxidizes both protoporphyrinogen IX and coproporphyrinogen III, see for EC 1.3.3.3, to their corresponding porphyrins [Dailey 2011]; protoporphyrinogen IX + 3 O2 -> protoporphyrin IX + 3 H2O2 [Dailey 2011]
Cofactors in Escherichia coli: FAD [Larue 2020]
Inhibitors (-) in Escherichia coli: acifluorfen [Larue 2020]; ethyl [(3-(2-chloro-4-fluoro-5-[3-methyl-2,6-dioxo-4-(trifluoromethyl)-3,6-dihydropyrimidin-1(2H)-yl]phenoxy)pyridin-2-yl)oxy]acetate (i.e. S3100) [Larue 2020]; flumioxazin [Larue 2020]; fomesafen [Larue 2020]; lactofen [Larue 2020]
Function in Escherichia coli: Vibrio fischeri, an organism that can utilize heme as an iron source when grown under iron limitation, is able to grow with heme as the sole source of iron when its YfeX homolog is absent. Plasmid-driven expression of Escherichia coli YfeX in Vibrio fischeri grown with heme does not result in accumulation of protoporphyrin [Dailey 2011]; physiological function (YfeX effectively decolorizes the dyes alizarin red and Cibacron blue F3GA and has peroxidase activity with pyrogallal but not guiacol. YfeX oxidizes protoporphyrinogen to protoporphyrin in vitro. But it shows no dechelation of heme to free porphyrin as purified enzyme or in cellular extracts of Escherichia coli overexpressing YfeX. YfeX is a typical dye-decolorizing peroxidase (or DyP) and not a dechelatase) [Dailey 2011]
Cloning in Escherichia coli: expressed in Escherichia coli HemG-knock-out strain as well as maize, soybean cotton, and canola [Larue 2020]
Names used in Escherichia coli: protein YfeX [Dailey 2011]; YfeX [Dailey 2011]; HemG [Larue 2020]; H_N10 (isoform) [Larue 2020]; H_N40 (isoform) [Larue 2020]; H_N90 (isoform) [Larue 2020]; PPO [Larue 2020]; protoporphyrinogen IX oxidase [Larue 2020]

Protein in Leishmania major: hemG (Q4QIU7) [Zwerschke 2014]
Natural substrates and products in Leishmania major: the enzyme from Leishmania major also shows a physiological ferrochelatase activity [Zwerschke 2014]; protoporphyrinogen IX + 3 O2 -> protoporphyrin IX + 3 H2O2 [Zwerschke 2014]
Substrates and products in Leishmania major: purified recombinant Leishmania major HemG gene product reveals PPO activity in vitro using different ubiquinones and triphenyltetrazolium as electron acceptors. FMN is identified as the physiological Leishmania major HemG cofactor [Zwerschke 2014]
Cofactors in Leishmania major: FMN [Zwerschke 2014]; purified recombinant Leishmania major HemG gene product reveals PPO activity in vitro using different ubiquinones and triphenyltetrazolium as electron acceptors. FMN is identified as the physiological Leishmania major HemG cofactor [Zwerschke 2014]
Function in Leishmania major: evolution (HemG proteins are highly related to flavodoxin proteins, crystal structure analysis) [Zwerschke 2014]; the active site residues are essential for HemG catalysis, spectral analysis of heme biosynthesis, overview [Zwerschke 2014]; physiological function (the enzyme also shows a physiological ferrochelatase activity. Partial heme biosynthesis from phagocyte-derived heme precursors in Leishmania major is highly probable. It serves most probably to haemoprotein formation during the amastigotic state in the macrophage, model for the intracellular localization of heme synthetic enzymes and heme trafficking in Leishmania major amastigotes, overview) [Zwerschke 2014]
Source tissue in Leishmania major: amastigote [Zwerschke 2014]
Variants in Leishmania major: R142A (site-directed mutagenesis, the mutant shows 50fold reduced activity compared to the wild-type enzyme) [Zwerschke 2014]; Y134F (site-directed mutagenesis, the mutant shows highly reduced activity compared to the wild-type enzyme) [Zwerschke 2014]; Y137A (site-directed mutagenesis, inactive mutant) [Zwerschke 2014]; Y137F (site-directed mutagenesis, inactive mutant) [Zwerschke 2014]; Y137S (site-directed mutagenesis, inactive mutant) [Zwerschke 2014]
Subunits in Leishmania major: x * 42000, recombinant wild-type enzyme, SDS-PAGE [Zwerschke 2014]
Cloning in Leishmania major: gene LMJF_06_1280, the gene forms a potential transcriptional unit with gene LMJF_06_1270 encoding CPO, coproporphyrinogen III oxidase, EC 1.3.3.3, and with gene LMJF_06_1290 for a cytochrome b5, functional complementation of the Escherichia coli C43(DE3) LG285 DELTAhemG strain, recombinant expression of wild-type and mutant enzymes [Zwerschke 2014]
Names used in Leishmania major: HemG [Zwerschke 2014]; HemG-type PPO [Zwerschke 2014]; HemG-type protoporphyrinogen IX oxidase [Zwerschke 2014]; LMJF_06_1280 [Zwerschke 2014]

Protein in Commelina communis / Persicaria lapathifolia / Portulaca oleracea / Solanum nigrum / Zinnia elegans: studied in [Chen 2017]
Inhibitors (-) in Commelina communis / Persicaria lapathifolia / Portulaca oleracea / Solanum nigrum / Zinnia elegans: (E)-4-ethoxy-3-methyl-4-oxobut-2-en-2-yl 2-chloro-4-fluoro-5-(3,4,5,6-tetrahydrophthalimido)benzoate [Chen 2017]; (E)-4-ethoxy-3-methyl-4-oxobut-2-en-2-yl 2-chloro-5-(3,4,5,6-tetrahydrophthalimido)benzoate [Chen 2017]; (E)-4-ethoxy-4-oxobut-2-en-2-yl 2-chloro-4-fluoro-5-(3,4,5,6-tetrahydrophthalimido)benzoate [Chen 2017]; (E)-4-ethoxy-4-oxobut-2-en-2-yl 2-chloro-5-(3,4,5,6-tetrahydrophthalimido)benzoate [Chen 2017]; (E)-4-oxo-4-propoxybut-2-en-1-yl 2-chloro-4-fluoro-5-(3,4,5,6-tetrahydrophthalimido)benzoate [Chen 2017]; (E)-4-oxo-4-propoxybut-2-en-1-yl 2-chloro-5-(3,4,5,6-tetrahydrophthalimido)benzoate [Chen 2017]; 1-(allyloxy)-1-oxopropan-2-yl 2-chloro-4-fluoro-5-(3,4,5,6-tetrahydrophthalimido)benzoate [Chen 2017]; 1-(allyloxy)-1-oxopropan-2-yl 2-chloro-5-(3,4,5,6-tetrahydrophthalimido)benzoate [Chen 2017]; 1-(allyloxy)-2-methyl-1-oxopropan-2-yl 2-chloro-4-fluoro-5-(3,4,5,6-tetrahydrophthalimido)benzoate [Chen 2017]; 1-(allyloxy)-2-methyl-1-oxopropan-2-yl 2-chloro-5-(3,4,5,6-tetrahydrophthalimido)benzoate [Chen 2017]; 1-ethoxy-3-methyl-1-oxobut-2-en-2-yl 2-chloro-4-fluoro-5-(3,4,5,6-tetrahydrophthalimido)benzoate [Chen 2017]; 1-ethoxy-3-methyl-1-oxobut-2-en-2-yl 2-chloro-5-(3,4,5,6-tetrahydrophthalimido)benzoate [Chen 2017]; 1-ethoxy-3-methyl-1-oxobut-3-en-2-yl 2-chloro-4-fluoro-5-(3,4,5,6-tetrahydrophthalimido)benzoate [Chen 2017]; 1-ethoxy-3-methyl-1-oxobut-3-en-2-yl 2-chloro-5-(3,4,5,6-tetrahydrophthalimido)benzoate [Chen 2017]; 2-((allyloxy)carbonyl)allyl 2-chloro-4-fluoro-5-(3,4,5,6-tetrahydrophthalimido)benzoate [Chen 2017]; 2-(allyloxy)-2-oxoethyl 2-chloro-4-fluoro-5-(3,4,5,6-tetrahydrophthalimido)benzoate [Chen 2017]; 2-(allyloxy)-2-oxoethyl 2-chloro-5-(3,4,5,6-tetrahydrophthalimido)benzoate [Chen 2017]; design and synthesis of tetrahydrophthalimidobenzoates as protoporphyrinogen IX oxidase inhibiting herbicides, structure activity relationships, overview. Substitution of a fluorine atom at the 4-position of benzene ring results in better herbicidal activity than that with non-substitution. Among the conjunctional groups, methylene group with more methyl substitutions is the best [Chen 2017]
Source tissue in Commelina communis / Persicaria lapathifolia / Portulaca oleracea / Solanum nigrum / Zinnia elegans: leaf [Chen 2017]
Names used in Commelina communis / Persicaria lapathifolia / Portulaca oleracea / Solanum nigrum / Zinnia elegans: protoporphyrinogen IX oxidase [Chen 2017]

Protein in Megalodesulfovibrio gigas: anaerobic, 2,6-dichlorophenolindophenol as electron acceptor [Klemm 1987]
Natural substrates and products in Megalodesulfovibrio gigas: protoporphyrinogen-IX + 3 O2 -> protoporphyrin-IX + 3 H2O2 (does not utilize O2 but 2,6-dichlorophenolindophenol as electron acceptor) [Klemm 1987]; protoporphyrinogen-IX + 3 O2 -> protoporphyrin-IX + 3 H2O2 (penultimate step of heme and chlorophyll biosynthesis) [Klemm 1987]
Substrates and products in Megalodesulfovibrio gigas: protoporphyrinogen-IX + 3 2,6-dichlorophenolindophenol -> protoporphyrin-IX + 3 reduced 2,6-dichlorophenolindophenol (anaerobic bacterium, electron acceptor other than O2 required, does not utilize NAD(P)+, FAD or FMN) [Klemm 1987]; protoporphyrinogen-IX + 3 O2 -> protoporphyrin-IX + 3 H2O2 (similar enzyme from Desulfovibrio gigas does not use O2 as electron acceptor, but 2,6-dichlorophenol-indophenol) [Klemm 1987]
Inhibitors (-) in Megalodesulfovibrio gigas: iodoacetamide [Klemm 1987]; N-ethylmaleimide [Klemm 1987]
KM in Megalodesulfovibrio gigas: 0.0021 mM for protoporphyrinogen-IX [Klemm 1987]
kcat in Megalodesulfovibrio gigas: 0.295 s-1 for protoporphyrinogen-IX [Klemm 1987]
Specific activity in Megalodesulfovibrio gigas: 0.012 µmol/min/mg [Klemm 1987]
Localisation in Megalodesulfovibrio gigas: membrane [Klemm 1987]
Subunits in Megalodesulfovibrio gigas: hexamer (2 * 12000 + 2 * 18500 + 2 * 57000 SDS-PAGE) [Klemm 1987]
Molecular weight in Megalodesulfovibrio gigas: 12000 Da (2 * 12000 + 2 * 18500 + 2 * 57000 SDS-PAGE) [Klemm 1987]; 18500 Da (2 * 12000 + 2 * 18500 + 2 * 57000 SDS-PAGE) [Klemm 1987]; 57000 Da (2 * 12000 + 2 * 18500 + 2 * 57000 SDS-PAGE) [Klemm 1987]; 148000 Da (gel filtration) [Klemm 1987]
pH optimum in Megalodesulfovibrio gigas: 7-11 [Klemm 1987]
pH range in Megalodesulfovibrio gigas: 6.5-11.5 [Klemm 1987]
Temperature optimum in Megalodesulfovibrio gigas: 23 °C [Klemm 1987]
Temperature range in Megalodesulfovibrio gigas: 10-40 °C (low activity below 10°C, no activity at 45°C) [Klemm 1987]

Protein in Spinacia oleracea: studied in [Che 2000, Watanabe 2000]
Natural substrates and products in Spinacia oleracea: protoporphyrinogen-IX + 3 O2 -> protoporphyrin-IX + 3 H2O2 (penultimate step of heme and chlorophyll biosynthesis) [Che 2000, Watanabe 2000]
Substrates and products in Spinacia oleracea: protoporphyrinogen-IX + 3 O2 -> protoporphyrin-IX + 3 H2O2 [Che 2000, Watanabe 2000]
Cofactors in Spinacia oleracea: flavin (postulated) [Che 2000]; FAD [Watanabe 2000]
Activators (+) in Spinacia oleracea: FAD [Watanabe 2000]
Inhibitors (-) in Spinacia oleracea: acifluorfen [Che 2000]; N-(4-chloro-2-fluoro-5-(propargyloxy)phenyl)-3,4,5,6-tetrahydrophthalimide [Che 2000, Watanabe 2000]
Specific activity in Spinacia oleracea: 0.14 µmol/min/mg (purified enzyme) [Watanabe 2000]
Localisation in Spinacia oleracea: chloroplast (stromal side of thylakoid membrane) [Che 2000]; mitochondrion (no enzyme found) [Che 2000]; chloroplast [Watanabe 2000]
Source tissue in Spinacia oleracea: leaf [Che 2000]
Subunits in Spinacia oleracea: monomer [Watanabe 2000]
Molecular weight in Spinacia oleracea: 59930 Da (calculated from amino acid sequence) [Che 2000]; 60000 Da (SDS-PAGE) [Che 2000]; 60000 Da (SDS-PAGE, gel filtration) [Watanabe 2000]
Cloning in Spinacia oleracea: in Escherichia coli [Che 2000]
Purification in Spinacia oleracea: from leaves [Che 2000, Watanabe 2000]

Protein in Chlamydomonas reinhardtii: studied in [Randolph-Anderson 1998]; Ppx1 (Q9ZTA7) [van Lis 2005]
Natural substrates and products in Chlamydomonas reinhardtii: protoporphyrinogen-IX + 3 O2 -> protoporphyrin-IX + 3 H2O2 (penultimate step of heme and chlorophyll biosynthesis) [Randolph-Anderson 1998]
Substrates and products in Chlamydomonas reinhardtii: protoporphyrinogen-IX + 3 O2 -> protoporphyrin-IX + 3 H2O2 [Randolph-Anderson 1998]
Inhibitors (-) in Chlamydomonas reinhardtii: N-(4-chloro-2-fluoro-5-(propargyloxy)phenyl)-3,4,5,6-tetrahydrophthalimide [Randolph-Anderson 1998]
Localisation in Chlamydomonas reinhardtii: plastid (chloroplast) [Randolph-Anderson 1998]; chloroplast (exclusively, PPO does not significantly differ in light- and dark-grown cells) [van Lis 2005]; membrane (associated to) [van Lis 2005]
Variants in Chlamydomonas reinhardtii: V389M (resistant against inhibition with S-23142, no changes in phenotype) [Randolph-Anderson 1998]
Subunits in Chlamydomonas reinhardtii: monomer (1 * 59000, SDS-PAGE, purified enzyme) [van Lis 2005]
Molecular weight in Chlamydomonas reinhardtii: 54900 Da (sequence analysis, mature protein) [van Lis 2005]; 59000 Da (SDS-PAGE, purified enzyme) [van Lis 2005]; 59800 Da (sequence analysis, precursor protein) [van Lis 2005]
Cloning in Chlamydomonas reinhardtii: some clones resistant against S-23142-inhibition [Randolph-Anderson 1998]; overexpressed in Escherichia coli using the pQE30 expression vector, complementation of Escherichia coli hemG and hemH mutant strains [van Lis 2005]
Application in Chlamydomonas reinhardtii: PPO and FeC are each encoded by a single gene in the green alga, multiplicity of genes for PPO and FeC in higher plants could be related to differential expression in differently developing tissues rather than to targeting of different gene products to different organelles [van Lis 2005]
Names used in Chlamydomonas reinhardtii: PPO [van Lis 2005]; protoporphyrinogen IX oxidase [van Lis 2005]

Protein in Amaranthus tuberculatus: waterhemp [Lee 2008]; PPX2L (Q0NZW5), PPX2L (Q0NZW6) (PPX2L (Q0NZW5): Gly210 deletion PPO mutant; PPX2L (Q0NZW6): PPO wild-type) [Dayan 2010]
Natural substrates and products in Amaranthus tuberculatus: protoporphyrinogen IX + 3 O2 -> protoporphyrin IX + 3 H2O2 [Dayan 2010]
Cofactors in Amaranthus tuberculatus: FAD [Dayan 2010]
Inhibitors (-) in Amaranthus tuberculatus: acifluorfen [Dayan 2010]; lactofen [Dayan 2010]; MC-15608 [Dayan 2010]
KM in Amaranthus tuberculatus: 0.001 mM for protoporphyrinogen IX (about, pH 7.4, temperature not specified in the publication) [Dayan 2010]
Function in Amaranthus tuberculatus: Gly210 plays a key role in the alphaL helix-capping motif at the C-terminus of the alpha-8 helix which helps to stabilize the helix, protein homology modelling, three-dimensional model, and molecular dynamics simulations of the mutant enzymes, overview [Dayan 2010]; Gly210 plays a key role in the alphaL helix-capping motif at the C-terminus of the alpha-8 helix which helps to stabilize the helix, protein homology modelling, three-dimensional model, and molecular dynamics simulations of the wild-type enzyme, overview [Dayan 2010]
Localisation in Amaranthus tuberculatus: mitochondrion [Lee 2008, Dayan 2010]; plastid [Lee 2008]
Variants in Amaranthus tuberculatus: identification of the rare naturally occuring Gly210 deletion in PPO from herbicide-resistant Amaranthus tuberculatus. this deletion does not affect the affinity of protoporphyrinogen IX nor the FAD content, but decreases the catalytic efficiency of the enzyme. The mutant shows a significant increase in the Kis for inhibitors and a switch in their interactions from competitive to mixed-type inhibition [Dayan 2010]
Subunits in Amaranthus tuberculatus: Gly210 plays a key role in the alphaL helix-capping motif at the C-terminus of the alpha-8 helix which helps to stabilize the helix [Dayan 2010]
pH optimum in Amaranthus tuberculatus: 7.4 (assay at) [Dayan 2010]
Names used in Amaranthus tuberculatus: PPO [Lee 2008, Dayan 2010]; R-PPO [Dayan 2010]; S-PPO [Dayan 2010]

Protein in Dinebra chinensis / Galinsoga quadriradiata: studied in [Lee 2021]
Natural substrates and products in Dinebra chinensis / Galinsoga quadriradiata: protoporphyrinogen IX + 3 O2 -> protoporphyrin IX + 3 H2O2 [Lee 2021]
Inhibitors (-) in Dinebra chinensis / Galinsoga quadriradiata: 2-(1-(((2-((2-chloro-4-fluoro-5-(3-methyl-2,6-dioxo-4-(trifluoromethyl)-3,6-dihydropyrim idin-1(2H)-yl)phenyl)thio)acetyl)thio)methyl)cyclopropyl)acetate [Lee 2021]; butafenacil [Lee 2021]; ethyl 2-(1-(((2-((2-chloro-4-fluoro-5-(3-methyl-2,6-dioxo-4-(trifluoromethyl)-3,6-dihydropyrimid in-1(2H)-yl)phenyl)thio)acetyl)thio)methyl)cyclopropyl)acetate [Lee 2021]; ethyl 2-(1-(((2-((2-chloro-4-fluoro-5-(3-methyl-2,6-dioxo-4-(trifluoromethyl)-3,6-dihydropyrimidin-1(2H)-yl)phenyl)thio)propanoyl)thio)methyl)cyclopropyl)acetate [Lee 2021]; isopropyl 2-(1-(((2-((2-chloro-4-fluoro-5-(3-methyl-2,6-dioxo-4-(trifluoromethyl)-3,6-dihydropyr imidin-1(2H)-yl)phenyl)thio)acetyl)thio)methyl)cyclopropyl)acetate [Lee 2021]; isopropyl 2-(1-(((2-((2-chloro-4-fluoro-5-(3-methyl-2,6-dioxo-4-(trifluoromethyl)-3,6-dihydropyr imidin-1(2H)-yl)phenyl)thio)propanoyl)thio)methyl)cyclopropyl)acetate [Lee 2021]; methyl 2-(1-((((2-chloro-4-fluoro-5-(3-methyl-2,6-dioxo-4-(trifluoromethyl)-3,6-dihydropyrimidi n-1(2H)-yl)phenyl)alanyl)thio)methyl)cyclopropyl)acetate [Lee 2021]; methyl 2-(1-((((2-chloro-4-fluoro-5-(3-methyl-2,6-dioxo-4-(trifluoromethyl)-3,6-dihydropyrimidi n-1(2H)-yl)phenyl)glycyl)thio)methyl)cyclopropyl)acetate [Lee 2021]; methyl 2-(1-(((2-((2-chloro-4-fluoro-5-(3-methyl-2,6-dioxo-4-(trifluoromethyl)-3,6-dihydropyrim idin-1(2H)-yl)phenyl)thio)propanoyl)thio)methyl)cyclopropyl)acetamide [Lee 2021]; methyl 2-(1-(((2-((2-chloro-4-fluoro-5-(3-methyl-2,6-dioxo-4-(trifluoromethyl)-3,6-dihydropyrimidin-1(2H)-yl)phenyl)thio)propanoyl)thio)methyl)cyclopropyl)acetate [Lee 2021]; propyl 2-(1-(((2-((2-chloro-4-fluoro-5-(3-methyl-2,6-dioxo-4-(trifluoromethyl)-3,6-dihydropyrimi din-1(2H)-yl)phenyl)thio)propanoyl)thio)methyl)cyclopropyl)acetate [Lee 2021]; saflufenacil [Lee 2021]; tiafenacil [Lee 2021]
Names used in Dinebra chinensis / Galinsoga quadriradiata: PPO [Lee 2021]; protoporphyrinogen oxidase [Lee 2021]

Protein in Bos taurus: studied in [Siepker 1987]
Natural substrates and products in Bos taurus: protoporphyrinogen-IX + 3 O2 -> protoporphyrin-IX + 3 H2O2 (penultimate step of heme and chlorophyll biosynthesis) [Siepker 1987]
Substrates and products in Bos taurus: protoporphyrinogen-IX + 3 O2 -> protoporphyrin-IX + 3 H2O2 [Siepker 1987]
Cofactors in Bos taurus: FAD (prosthetic group postulated) [Siepker 1987]
Activators (+) in Bos taurus: oleic acid [Siepker 1987]
Inhibitors (-) in Bos taurus: glutathione [Siepker 1987]; iodoacetamide [Siepker 1987]; protoporphyrinogen-IX (substrate inhibition above 0.05 mM) [Siepker 1987]
KM in Bos taurus: 0.0166 mM for protoporphyrinogen-IX [Siepker 1987]
Specific activity in Bos taurus: 0.0001 µmol/min/mg (purified enzyme) [Siepker 1987]
Localisation in Bos taurus: mitochondrion [Siepker 1987]
Source tissue in Bos taurus: liver [Siepker 1987]
Molecular weight in Bos taurus: 57000 Da (SDS-PAGE) [Siepker 1987]

Protein in Oryza sativa: studied in [Kuk 2005, Jung 2005]
Inhibitors (-) in Oryza sativa: carfentrazone-ethyl (0.01 mM inhibits growth of wild-type rice by 58%, but 22% less inhibition is found in T3 transgenic lines, photodynamic injury symptoms such as chlorosis and leaf rolling are obvious in wild-type, but not observed in transgenic lines) [Kuk 2005]; oxyfluorfen (0.01 mM inhibits growth of wild-type rice by 70%, but 26% less inhibition is found in T3 transgenic lines, photodynamic injury symptoms such as chlorosis and leaf rolling are obvious in wild-type, but not observed in transgenic lines) [Kuk 2005]; oxyfluorfen (wild-type is characterized by necrotic leaf lesions and increases in conductivity and malonyldialdehyde levels, whereas transgenic lines M4 and M7 do not show any change with up to 0.1 mM, transgenic plants suffer less oxidative stress, confirming increased herbicidal resistance results from dual expression of Myxococcus xanthus Protox in chloroplasts and mitochondria) [Jung 2005]
Localisation in Oryza sativa: chloroplast (greatly increased Protox activity in transgenic rice as compared to wild-type) [Jung 2005]; mitochondrion (greatly increased Protox activity in transgenic rice as compared to wild-type) [Jung 2005]
Source tissue in Oryza sativa: leaf [Kuk 2005, Jung 2005]; seedling (untransformed and transgenic lines) [Jung 2005]
Variants in Oryza sativa: Bacillus subtilis Protox gene Agrobacterium-mediated transformation into rice T3 transgenic lines [Kuk 2005]; T2 homozygous transgenic plants expressing the Myxococcus xanthus Protox under the control of the constitutive maize ubiquitin promoter [Jung 2005]
Application in Oryza sativa: transgenic rice lines are resistant to the herbicides carfentrazone-ethyl and oxyfluorfen [Kuk 2005]
Names used in Oryza sativa: protox [Kuk 2005]

Protein in synthetic construct: studied in [Yang 2006]
Substrates and products in synthetic construct: protoporphyrinogen-IX + 3 O2 -> protoporphyrin-IX + 3 H2O2 [Yang 2006]
Inhibitors (-) in synthetic construct: oxyfuorfen (all wild-type and transgenic rice lines have a significant decrease in Protox activity, all transgenic rice lines expressing modified Protox show enhanced resistance to oxyfluorfen as compared to nontransgenic rice) [Yang 2006]
Localisation in synthetic construct: chloroplast [Yang 2006]; mitochondrion [Yang 2006]
Variants in synthetic construct: construction of a synthetic Myxococcus xanthus Protox gene, with a sequence optimized to more closely match the codon usage and G+C content of the Arabidopsis Protox gene, decreased G+C content to 49% similar to that of Arapbidopsis [Yang 2006]
Storage in synthetic construct: -20°C, TrisHCl buffer, pH 7.0, 50% glycerol [Yang 2006]
Cloning in synthetic construct: cloned into plasmid pET28(b), expression in Escherichia coli BL21(DE3), subcloned into pGA1611 under the control of constitutive maize ubiquitin promoter and expressed in transgenic rice plant lines S11 and S19 [Yang 2006]
Purification in synthetic construct: by affinity chromatography [Yang 2006]
Application in synthetic construct: in rice plants, outstanding resistance to Protox-inhibiting herbicides can be achieved by expression of Myxococcus xanthus Protox [Yang 2006]
Names used in synthetic construct: protox [Yang 2006]

Protein in Thermosynechococcus vestitus: studied in [Masoumi 2008]
Natural substrates and products in Thermosynechococcus vestitus: protoporphyrinogen IX + 3 O2 -> protoporphyrin + 3 H2O2 (during heme and chlorophyll biosynthesis, the flavin-dependent protoporphyrinogen IX oxidase catalyzes the six-electron oxidation of protoporphyrinogen IX to form protoporphyrin IX. In the following step, iron is inserted into protoporphyrin IX by ferrochelatase. The two enzymes are organized in an enzyme complex, overview) [Masoumi 2008]
Substrates and products in Thermosynechococcus vestitus: protoporphyrinogen IX + 3 O2 -> protoporphyrin + 3 H2O2 [Masoumi 2008]
Cofactors in Thermosynechococcus vestitus: flavin [Masoumi 2008]
Function in Thermosynechococcus vestitus: metabolism (the flavin-dependent protoporphyrinogen IX oxidase catalyzes the six-electron oxidation of protoporphyrinogen IX to form protoporphyrin IX in heme and chlorophyll biosynthesis. In the following step, iron is inserted into protoporphyrin IX by ferrochelatase. The two enzymes are organized in an enzyme complex, overview) [Masoumi 2008]
Post-translational modification in Thermosynechococcus vestitus: flavoprotein [Masoumi 2008]
Subunits in Thermosynechococcus vestitus: analysis of the enzyme in complex with ferrochelatase by mass spectrometry and immunohistochemical determination, overview [Masoumi 2008]
Cloning in Thermosynechococcus vestitus: expression of the His-tagged enzyme in Escherichia coli strain BL21(DE3), subcloning in Escherichia coli strain DH10b [Masoumi 2008]
Purification in Thermosynechococcus vestitus: recombinant His-tagged enzyme from Escherichia coli strain BL21(DE3) by cobalt affinity chromatography [Masoumi 2008]
Names used in Thermosynechococcus vestitus: PPO [Masoumi 2008]; protoporphyrinogen IX oxidase [Masoumi 2008]

References:
[Poulson 1976] Poulson, R. The enzymic conversion of protoporphyrinogen IX to protoporphyrin IX in mammalian mitochondria (1976), J. Biol. Chem., 251, 3730-3733.
[Deybach 1985] Deybach, J.C.; Da Silva, V.; Grandchamp, B.; Nordmann, Y. The mitochondrial location of protoporphyrinogen oxidase (1985), Eur. J. Biochem., 149, 431-435.
[McColl 1986] McColl, K.E.L.; Bond, F.M.; Thompson, G.G.; Moore, M.R. Haem biosynthesis in the Gunn rat (1986), Biochem. Soc. Trans., 14, 921-922.
[Klemm 1987] Klemm, D.J.; Barton, L.L. Purification and properties of protoporphyrinogen oxidase from an anaerobic bacterium, Desulfovibrio gigas (1987), J. Bacteriol., 169, 5209-5215.
[Jacobs 1987] Jacobs, J.M.; Jacobs, N.J. Oxidation of protoporphyrinogen to protoporphyrin, a step in chlorophyll and haem biosynthesis. Purification and partial characterization of the enzyme from barley organelles (1987), Biochem. J., 244, 219-224.
[Siepker 1987] Siepker, L.J.; Ford, M.; de Kock, R.; Kramer, S. Purification of bovine protoporphyrinogen oxidase: immunological cross-reactivity and structural relationship to ferrochelatase (1987), Biochim. Biophys. Acta, 913, 349-358.
[Li 1987] Li, F.; Lim, C.K.; Peters, T.J. An HPLC assay for protoporphyrinogen oxidase activity in rat liver (1987), Biochem. J., 243, 863-866.
[Jacobs 1989] Jacobs, N.J.; Borotz, S.E.; Jacobs, J.M. Characteristics of purified protoporphyrinogen oxidase from barley (1989), Biochem. Biophys. Res. Commun., 161, 790-796.
[Randolph-Anderson 1998] Randolph-Anderson, B.L.; Sato, R.; Johnson, A.M.; Harris, E.H.; Hauser, C.R.; Oeda, K.; Ishige, F.; Nishio, S.; Gillham, N.W.; Boynton, J.E. Isolation and characterization of a mutant protoporphyrinogen oxidase gene from Chlamydomonas reinhardtii conferring resistance to porphyric herbicides (1998), Plant Mol. Biol., 38, 839-859.
[Che 2000] Che, F.S.; Watanabe, N.; Iwano, M.; Inokuchi, H.; Takayama, S.; Yoshida, S.; Isogai, A. Molecular characterization and subcellular localization of protoporphyrinogen oxidase in spinach chloroplasts (2000), Plant Physiol., 124, 59-70.
[Watanabe 2000] Watanabe, N.; Che, F.S.; Terashima, K.; Takayama, S.; Yoshida, S.; Isogai, A. Purification and properties of protoporphyrinogen oxidase from spinach chloroplasts (2000), Plant Cell Physiol., 41, 889-892.
[van Lis 2005] van Lis, R.; Atteia, A.; Nogaj, L.A.; Beale, S.I. Subcellular localization and light-regulated expression of protoporphyrinogen IX oxidase and ferrochelatase in Chlamydomonas reinhardtii (2005), Plant Physiol., 139, 1946-1958.
[Kuk 2005] Kuk, Y.I.; Lee, H.J.; Chung, J.S.; Kim, K.M.; Lee, S.B.; Ha, S.B.; Back, K.; Guh, J.O. Expression of a Bacillus subtilis protoporphyrinogen oxidase gene in rice plants reduces sensitivity to peroxidizing herbicides (2005), Biol. Plant., 49, 577-583.
[Yang 2006] Yang, K.; Jung, S.; Lee, Y.; Back, K. Modifying Myxococcus xanthus protoporphyrinogen oxidase to plant codon usage and high level of oxyfluorfen resistance in transgenic rice (2006), Pestic. Biochem. Physiol., 86, 186-194.
[Jung 2005] Jung, S.; Back, K. Herbicidal and antioxidant responses of transgenic rice overexpressing Myxococcus xanthus protoporphyrinogen oxidase (2005), Plant Physiol. Biochem., 43, 423-430.
[Lee 2008] Lee, R.M.; Hager, A.G.; Tranel, P.J. Prevalence of a novel resistance mechanism to PPO-inhibiting herbicides in waterhemp (Amaranthus tuberculatus) (2008), Weed Sci., 56, 371-375.
[Masoumi 2008] Masoumi, A.; Heinemann, I.U.; Rohde, M.; Koch, M.; Jahn, M.; Jahn, D. Complex formation between protoporphyrinogen IX oxidase and ferrochelatase during haem biosynthesis in Thermosynechococcus elongatus (2008), Microbiology, 154, 3707-3714.
[Dayan 2010] Dayan, F.E.; Daga, P.R.; Duke, S.O.; Lee, R.M.; Tranel, P.J.; Doerksen, R.J. Biochemical and structural consequences of a glycine deletion in the alpha-8 helix of protoporphyrinogen oxidase (2010), Biochim. Biophys. Acta, 1804, 1548-1556.
[Dailey 2011] Dailey, H.A.; Septer, A.N.; Daugherty, L.; Thames, D.; Gerdes, S.; Stabb, E.V.; Dunn, A.K.; Dailey, T.A.; Phillips, J.D. The Escherichia coli protein YfeX functions as a porphyrinogen oxidase, not a heme dechelatase (2011), mBio, 2, e00248.
[Zwerschke 2014] Zwerschke, D.; Karrie, S.; Jahn, D.; Jahn, M. Leishmania major possesses a unique HemG-type protoporphyrinogen IX oxidase (2014), Biosci. Rep., 34, 391-400 .
[Chen 2017] Chen, L.; Zhang, Y.; Yu, H.; Cui, D.; Li, B. Tetrahydrophthalimidobenzoates as protoporphyrinogen IX oxidase inhibiting herbicides (2017), Pestic. Biochem. Physiol., 139, 40-45 .
[Lee 2021] Lee, W.; Kwon, Y.; Lee, K.; Choi, J.; Seu, Y. Synthesis of cyclopropyl ester and amide substituted pyrimidinediones as protoporphyrinogen oxidase-inhibiting herbicides (2021), Bull. Korean Chem. Soc., 42, 420-428 .
[Larue 2020] Larue, C.T.; Ream, J.E.; Zhou, X.; Moshiri, F.; Howe, A.; Goley, M.; Sparks, O.C.; Voss, S.T.; Hall, E.; Ellis, C.; Weihe, J.; Qi, Q.; Ribeiro, D.; Wei, X.; Guo, S.; Evdokimov, A.G.; Varagona, M.J.; Roberts, J.K. Microbial HemG-type protoporphyrinogen IX oxidase enzymes for biotechnology applications in plant herbicide tolerance traits (2020), Pest Manag. Sci., 76, 1031-1038 .